Candidate Homo sapiens genes, from OCR of the figure and alias matching: TSG101, LAMP1, LAMP2, CTSD, CTSL, CTSB

Caption: Model of the Impact of the CMT2B-causing RAB7 mutant protein on the endocytic pathway. In CMT2B the presence of RAB7V162M causes an increase of late endosomal proteins and enzymes as well as of lysosomal activity. This, in turn, activates a feedback control mechanism demonstrated by the decrease of ESCRT proteins. Because of the presence of the RAB7 mutant, CMT2B cells fail to respond to this regulatory mechanism, showing higher lysosomal activity
Paper: Alteration of the late endocytic pathway in Charcot–Marie–Tooth type 2B disease. Roberta Romano, et al. Cell Mol Life Sci. 2021;78(1):351-372. PMC7867545, F10
Pathway figure: The Impact of the CMT2B-causing RAB7 mutant protein on the endocytic pathway
